A human disease entry

[Genes]
- SPINK1 (serine peptidase inhibitor Kazal type 1)
- CTRC (chymotrypsin C)
- CTSB (cathepsin B)

[Pathways]
- Lysosome (hsa04142)
- Antigen processing and presentation (hsa04612)

Name of this disease: Tropical calcific pancreatitis
KEGG disease H00932
Category: Digestive system disease

Tropical calcific pancreatitis (TCP) is a subtype of chronic pancreatitis unique to developing countries in tropical regions. Patients present with recurrent abdominal pain, nutritional deficiencies, and insulin-requiring diabetes resulting from chronic pancreatitis before age 30. Several environmental and genetic factors are implicated in TCP.

[Classification]
- Human diseases in ICD-11 classification > 13 Diseases of the digestive system > Diseases of pancreas > DC32  Chronic pancreatitis

[Cross-references]
- ICD-11: DC32.5
- MeSH: C564276
- OMIM: 608189

[References]
- Witt H and Bhatia E. Genetic aspects of tropical calcific pancreatitis. Rev Endocr Metab Disord 9:213-26 (2008) PMID:18604651 [description, gene, env_factor]
- Reddy DN and Prasad SS. Genetic basis of chronic pancreatitis in Asia Pacific region. J Gastroenterol Hepatol 26 Suppl 2:2-5 (2011) doi:10.1111/j.1440-1746.2010.06598.x
- Chandak GR et al. Mutations in the pancreatic secretory trypsin inhibitor gene (PSTI/SPINK1) rather than the cationic trypsinogen gene (PRSS1) are significantly associated with tropical calcific pancreatitis. J Med Genet 39:347-51 (2002) PMID:12011155 [SPINK1]
- Rosendahl J et al. Chymotrypsin C (CTRC) variants that diminish activity or secretion are associated with chronic pancreatitis. Nat Genet 40:78-82 (2008) PMID:18059268 [CTRC]
- Mahurkar S et al. Association of cathepsin B gene polymorphisms with tropical calcific pancreatitis. Gut 55:1270-5 (2006) PMID:16492714 [CTSB]
